Text mining of the figure suggests these Homo sapiens genes: WNT1, WNT5A, WNT6, WNT7A, WNT8A, WNT8B, WNT10B, WNT2B, WNT16, WNT2, WNT3, WNT7B, WNT11, WNT9A, WNT9B, WNT4, WNT10A, WNT5B, WNT3A, FZD5, FZD7, FZD9, FZD2, FZD3, FZD1, FZD4, FZD6, FZD8, FZD10, DVL3, DVL1, DVL2, GSK3A, GSK3B, CTNNB1

Caption: Canonical Wnt Signaling Pathway. In the presence of Wnt signaling, β-catenin degradation is inhibited. Wnt binds to Fzd and LRP receptors (1). Cytoplasmic protein DvL facilitates recruitment of the complex (formed by APC, Axin, CK1, GSK 3) at LRP level (2). Consequenlty β-catenin is free to translocate into the nucleus and interact with TCF/LET transcription factors to active target genes (3)
Paper: Wnt Signaling: A Potential Therapeutic Target in Head and Neck Squamous Cell Carcinoma. Zeeshan Javed, et al. Asian Pac J Cancer Prev. 2019;20(4):995-1003. PMC6948882, F2
Pathway figure: Canonical Wnt Signaling Pathway
